YufLM two-component signal transduction system, malate-dependent

Organism: Bacillus subtilis 168
Source: BsubCyc 2.6

Identifier: PWY8J2-11
Pathway class: Signal transduction pathways

Summary:
YufLM was shown to be required for utilization of malate in minimal medium [PMID 12949159]. A microarray study identifying possible regulatory targets of the YufLM two-component system has been performed [PMID 11717295].

Reaction steps:
1. malK (BSU31520) product => sensory histidine kinase (RXN8J2-26; location: cell envelope (sensu Gram-positive Bacteria))
   no enzyme is linked to this step in the database
2. sensory histidine kinase [cell envelope (sensu Gram-positive Bacteria)] + malR (BSU31530) product [cytosol] => malK (BSU31520) product [cell envelope (sensu Gram-positive Bacteria)] + malR (BSU31530) product [cytosol] (RXN8J2-27)
   no enzyme is linked to this step in the database

Genes (2): maeL, maeM
